# PhoB regulon

Organism: Desulfovibrio vulgaris Hildenborough
Source: RegPrecise 3
Regulator type: Transcription factor
Regulation mode: activator
Size: 23 genes in 8 operons
Method: comparative genomics reconstruction; positions are relative to the first gene's start codon

Regulated operons:
- DVU0093. Site: TCGTCACCACAACGTCAG at -110 (score 3.9). Genes: DVU0093: conserved domain protein/glycosyl transferase, group 1 family protein.
- DVU1959. Sites: TCGAAACCGCATTGTCAC at -98 (score 4.6); TTGTCACCCTGCCGTCAC at -87 (score 5.1). Genes: DVU1959: diguanylate cyclase/phosphodiesterase.
- DVU2305-DVU2306. Sites: TCGCCGCAGAATAGTCAC at -290 (score 3.8); TAGTCACAATCACGTTAC at -279 (score 3.8); TCGTCACTGTTCTGTAAC at -137 (score 5.3). Genes: DVU2305: Phosphate transport regulator (distant homolog of PhoU); DVU2306: Probable low-affinity inorganic phosphate transporter.
- DVU0013. Site: TTGTAACCTTGCCGTGAC at -44 (score 4.3). Genes: DVU0013: Phosphate regulon sensor protein PhoR (SphS) (EC 2.7.13.3).
- DVU2747. Site: CCGTAACCATTCCGTAAC at -57 (score 4.7). Genes: DVU2747: conserved hypothetical protein.
- DVU3161-DVU3162-DVU3163-DVU3164-DVU3165-DVU3166-DVU3167-hemL-cbiG. Site: GCGACGCACTGCCGTAAC at -103 (score 4.2). Genes: DVU3161: SN-glycerol-3-phosphate transport ATP-binding protein UgpC (TC 3.A.1.1.3); DVU3162: Glycerol-3-phosphate ABC transporter, periplasmic glycerol-3-phosphate-binding protein (TC 3.A.1.1.3); DVU3163: SN-glycerol-3-phosphate transport system permease protein UgpA (TC 3.A.1.1.3); DVU3164: ABC transporter, permease protein; DVU3165: Conserved domain protein; DVU3166: alanyl-tRNA synthetase family protein, putative; DVU3167: heme biosynthesis protein, putative; hemL (DVU3168): glutamate-1-semialdehyde-2,1-aminomutase; cbiG (DVU3169): Cobalamin biosynthesis protein CbiG.
- phoB-pstB-1-phoU-DVU1086-DVU1087. Sites: CTGTAACAGCCCCGTAAC at -179 (score 4.9); ATGTCACACGGTTGTAAC at -85 (score 5.4). Genes: phoB (DVU1083): phosphate regulon transcriptional regulator PhoB; pstB-1 (DVU1084): Phosphate transport ATP-binding protein PstB (TC 3.A.1.7.1); phoU (DVU1085): Phosphate transport system regulatory protein PhoU; DVU1086: conserved hypothetical protein; DVU1087: protein of unknown function UPF0052 and CofD.
- pstS-pstC-2-pstA-2. Site: CCGCAACCGTTCCGTAAC at -87 (score 4.3). Genes: pstS (DVU2477): Phosphate ABC transporter, periplasmic phosphate-binding protein PstS (TC 3.A.1.7.1); pstC-2 (DVU2478): Phosphate transport system permease protein PstC (TC 3.A.1.7.1); pstA-2 (DVU2479): Phosphate transport system permease protein PstA (TC 3.A.1.7.1).

Biological process: Phosphate metabolism
Effector: Inorganic phosphate
Regulator family: OmpR
Regulator locus tag: DVU1083
Regulog: PhoB - Desulfovibrionales
